MNXR202304: reaction in the MetaNetX namespace

Reaction: ectocarpin A (MNXM1378773) + H2O (WATER) = (13S)-hydroperoxy-(9Z,11E,15Z)-octadecatrienoate (MNXM732341)
Mass and charge balanced.
Compounds:
- ectocarpin A (MNXM1378773; chebi:194362), C18H27O3, charge -1, SMILES C/C=C/[C@@H]1C[C@@H]2O[C@@H]2[C@H]1/C=C\CCCCCCCC(=O)[O-]
- H2O (WATER; mnx:WATER), H2O, charge 0, SMILES [H]O[H]
- (13S)-hydroperoxy-(9Z,11E,15Z)-octadecatrienoate (MNXM732341; chebi:58757), C18H29O4, charge -1, SMILES CC/C=C\C[C@@H](/C=C/C=C\CCCCCCCC(=O)[O-])OO

The same reaction in each source database:
- Rhea 75599: (13S)-hydroperoxy-(9Z,11E,15Z)-octadecatrienoate = ectocarpin A + H2O
